Organism: Homo sapiens

Regulation collected from pathway and interaction resources:
AR (Androgen receptor) regulates transcription of [this gene product] [HTRIdb; PMID 20610535]
FOXP3 (Forkhead box protein P3) regulates transcription of [this gene product] [HTRIdb; PMID 20554955]
Binding partners, no direction known: TRAPPC2L [HINT, Lit-BM-17; PMID 21525244, 33961781]

Intercellular roles and location: intracellular

Target: TRAPPC10
Identifier: P48553
Protein name: Trafficking protein particle complex subunit 10